Ortholog: 10-carboxychrysanthemic acid 10-methyltransferase
KEGG ortholog K29099
Symbol: CCMT

Reactions catalysed:
  10-Carboxychrysanthemic acid <=> Pyrethric acid (R13659)

Pathways:
  alpha-Linolenic acid metabolism (map00592)
  Biosynthesis of secondary metabolites (map01110)

References:
  Xu H et al. Pyrethric acid of natural pyrethrin insecticide: complete pathway elucidation and reconstitution in Nicotiana benthamiana. New Phytol 223:751-765 (2019) PMID:30920667
